BMS 181101
Cavia porcellus, Comparative Toxicogenomics Database, MeSH C101699

BMS 181101 binds to protein:
- HTR1B (PMID 11888550)
